Desensitization of insulin signaling pathway by RSV in C9 cells
Resveratrol Impairs Insulin Signaling in Hepatic Cells via Activation of PKC and PTP1B Pathways. Karla D. Hernández-González, et al. Int J Mol Sci. 2025 Aug;26(15). PMC12347301, F9

Model of desensitization of insulin signaling pathway by RSV in C9 cells. When hepatic cells are treated with RSV, classical PKC isoforms are activated, which in turn interact with the insulin receptor (IR) and phosphorylate it on serine residues (Ser). Subsequently, PTP1B dephosphorylates the receptor and causes uncoupling with IRS, impairing insulin actions, such as hepatic glycogen synthesis. The numbered circles indicate the process of inhibition of the PI3K/Akt pathway by RSV: (1) RSV activates classic isoforms of PKC that phosphorylate Ser/Thr residues in IR; (2) previous phosphorylation of Ser/Thr in IR facilitates the interaction of PTP1B with IR and dephosphorylates it; (3) inhibition of IR causes uncoupling of IRS; and (4) downstream of the PI3K/Akt pathway is inhibited. Green arrows indicate normal insulin regulation, and red arrows indicate the inhibition of RSV-regulated processes. The diagram indicates hypothetical processes in red letters that could contribute to the negative regulation of the PI3K/Akt pathway, such as the activation of other PKC isoforms and the PP2A phosphatase. Ins, insulin; GCK, glucokinase; pSer, serine phosphorylation; pThr, threonine phosphorylation; pTyr, tyrosine phosphorylation; RSV, resveratrol. Figure created using BioRender.com (2024)

Automatic matches of the figure's words to Homo sapiens gene names (unchecked): PDK1, PDK2, GCK
